Candidate Homo sapiens genes, from OCR of the figure and alias matching: RAC1, PAK1, TFEB, NDRG1, SENP3
Candidate Mus musculus genes, from OCR of the figure and alias matching: Rac1, Pak1, Tfeb, Ndrg1, Senp3

Caption: Putative SUMO substrate proteins in disease. (Left) SUMO-conjugated proteins are increased after peripheral nerve injury. Several proteins known to play roles in injury and regeneration have been reported to be SUMOylated in other contexts. For example, calcineurin promotes myelin autophagy via TFEB after injury, and the Calcineurin/NFAT signaling pathway becomes activated upon interaction with Sumo2. TFEB may also be regulated by SUMOylation. In this way, the increase in SUMO-conjugation after injury may stimulate nerve repair. c-JUN, which is essential for the reprogramming of Schwann cells during nerve regeneration. When SUMOylated, c-JUN stability is disturbed and its transcriptional activity is downregulated, this PTM also affects its interaction with other complex proteins, a plausible mechanism to restore Schwann cell homeostasis. The endoribonuclease DICER is SUMOylated hampering its miRNAs processing activity, but DICER is needed for Schwann cell transdifferentiation in response to nerve injury. SUMOylation of Merlin (downstream the beta1 Integrin/Rac1 signaling pathway shown in ) affects its subcellular localization and subsequently inhibits cell proliferation and migration, which could possibly control Schwann cell response to injury. (Right) In neuropathies such as Charcot–Marie–Tooth (CMT) 1A and 1B, the Unfolded Protein Response (UPR) pathway is activated. One hypothesis is that the UPR could lead to accumulation of SUMO conjugated proteins in CMT1 as PERK tags the deSUMOylating enzyme SENP3 for degradation. Finally, N-myc downstream regulated gene 1 (NDRG1) becomes unstable when conjugated to Sumo2, and mutations of this gene have been linked to CMT4D.
Paper: Wrestling and Wrapping: A Perspective on SUMO Proteins in Schwann Cells. Iman F. Fergani, et al. Biomolecules. 2021 Jul;11(7):1055. PMC8301837, F3
Pathway figure: Wrestling and Wrapping: A Perspective on SUMO Proteins in Schwann Cells
